Relations of Homo sapiens ZC3HAV1 in Comparative Toxicogenomics Database, through Pathway Commons
This database curates links between chemicals and genes. Its gene-to-gene pairs are inferred by rule, often only because both genes are linked to the same chemical, so the cited papers may not show a direct effect.

ZC3HAV1 has its expression controlled by FGF2 [PMID 37664457]; NOG [PMID 27188386]; RGS2 [PMID 34170685].
ZC3HAV1 has its state changed by OGA.
ZC3HAV1 is affected by 17beta-hydroxy-5alpha-androstan-3-one [PMID 29581250]; 2-methylcholine [PMID 21179406]; 2-palmitoylglycerol [PMID 37199045]; FR900359 [PMID 37730182]; N(alpha)-methyl-L-tryptophan [PMID 31054353]; Resveratrol [PMID 25311616]; S-(1,2-dichlorovinyl)-L-cysteine [PMID 35811015]; Selenium [PMID 19244175]; Silver [PMID 26014281]; acetaldehyde [PMID 23416264]; all-trans-retinoic acid [PMID 33167477]; amiodarone [PMID 19774075]; aristolochic acid A [PMID 33212167]; benzene [PMID 19162166, 20359517]; benzo[a]pyrene [PMID 27901495, 32717239]; benzo[a]pyrene diol epoxide I [PMID 26238291]; bisphenol A [PMID 37567409]; caffeine [PMID 35688186]; cisplatin [PMID 27392435]; clozapine [PMID 34122009]; copper(II) sulfate [PMID 19549813]; coumarin [PMID 35688186]; crocidolite asbestos [PMID 29523930]; cyclosporin A [PMID 20106945, 25562108]; cytarabine [PMID 21198554].
ZC3HAV1 is affected by dichloromethane [PMID 20359517]; dorsomorphin [PMID 27188386]; doxorubicin [PMID 29803840]; elesclomol [PMID 18723479]; enzyme inhibitor [PMID 23301498]; ethyl methanesulfonate [PMID 23649840]; ethylbenzene [PMID 20359517]; formaldehyde [PMID 23649840]; indometacin [PMID 16984733]; irinotecan [PMID 18927307]; ivermectin [PMID 32959892]; leflunomide [PMID 28988120]; lipopolysaccharide [PMID 28070326, 35811015]; methyl methanesulfonate [PMID 23649840]; methylmercury chloride [PMID 23179753]; naphthoquinone [PMID 23811387]; nickel atom [PMID 24768652, 25583101]; nickel sulfate [PMID 18651567]; o-xylene [PMID 20359517]; ribonucleotide; silicon dioxide [PMID 25351596]; sodium dodecyl sulfate [PMID 31734321]; sunitinib [PMID 31533062]; temozolomide [PMID 31758290]; toluene [PMID 20359517, 28245982].
ZC3HAV1 is affected by trichloroethene [PMID 20359517]; trichostatin A [PMID 24935251, 26272509, 27188386, 28542535]; valproic acid [PMID 17963808, 23179753, 24383497, 24896083, 24935251, 25192806 and 3 more]; zoledronic acid [PMID 20977926].